N-acetyltransferase
KEGG ortholog K22479
Symbol: argA

Functional classification:
- KEGG Orthology (KO) > Not Included in Pathway or Brite > Unclassified: metabolism > Amino acid metabolism

Genes in model organisms:
- Pseudomonas aeruginosa PAO1: PA3270

Cross-references:
- COG: COG1670

References:
- Qu Q et al. A novel bifunctional N-acetylglutamate synthase-kinase from Xanthomonas campestris that is closely related to mammalian N-acetylglutamate synthase. BMC Biochem 8:4 (2007) PMID:17425781
